7,8-dihydroneopterin triphosphate biosynthesis in Escherichia coli O45:K1 (strain S88 / ExPEC)

Class: Cofactor biosynthesis

Sub-pathway: 7,8-dihydroneopterin triphosphate from GTP
Step 1 of 1: GTP cyclohydrolase 1, gene folE (ECS88_2300), UniProt B7MF66, EC 3.5.4.16
  GTP + H2O = 7,8-dihydroneopterin 3'-triphosphate + formate + H(+) [RHEA:17473]
  Evidence for the pathway: by sequence model
